S-adenosylmethioninamine biosynthesis in Escherichia coli O81 (strain ED1a)

Class: Amine and polyamine biosynthesis

Sub-pathway: S-adenosylmethioninamine from S-adenosyl-L-methionine
Step 1 of 1: S-adenosylmethionine decarboxylase proenzyme, gene speD (ECED1_0124), UniProt B7MNY2, EC 4.1.1.50
  S-adenosyl-L-methionine + H(+) = S-adenosyl 3-(methylsulfanyl)propylamine + CO2 [RHEA:15981]
  Cofactors: pyruvate
  Evidence for the pathway: by sequence model
